6-carboxyfluorescein
Homo sapiens, Comparative Toxicogenomics Database, MeSH C024098

Interactions in context:
- ABCC1 protein results in increased export of 6-carboxyfluorescein (PMID 17940500)
- ABCC2 protein affects the export of 6-carboxyfluorescein (PMID 11477083)
- Probenecid inhibits the reaction [ABCC2 protein affects the export of 6-carboxyfluorescein] (PMID 11477083)
- glutaric acid promotes the reaction [SLC22A11 protein results in increased import of 6-carboxyfluorescein] (PMID 20639259)
- p-Aminohippuric Acid promotes the reaction [SLC22A11 protein results in increased import of 6-carboxyfluorescein] (PMID 20639259)
- Probenecid inhibits the reaction [SLC22A11 protein results in increased import of 6-carboxyfluorescein] (PMID 20639259)
- Probenecid inhibits the reaction [SLC22A11 protein results in increased uptake of 6-carboxyfluorescein] (PMID 28597291)
- SLC22A11 protein results in increased import of 6-carboxyfluorescein (PMID 20639259)
- SLC22A11 protein results in increased uptake of 6-carboxyfluorescein (PMID 28597291)
- Sulpiride inhibits the reaction [SLC22A11 protein results in increased uptake of 6-carboxyfluorescein] (PMID 28597291)
- 2-amino-1-methyl-6-phenylimidazo(4,5-b)pyridine inhibits the reaction [SLC22A6 protein results in increased import of 6-carboxyfluorescein] (PMID 28629854)
- 7-hydroxycoumarin inhibits the reaction [SLC22A6 protein results in increased uptake of 6-carboxyfluorescein] (PMID 39481674)
- 7-hydroxycoumarin metabolite inhibits the reaction [SLC22A6 protein results in increased uptake of 6-carboxyfluorescein] (PMID 39481674)
- glutaric acid promotes the reaction [SLC22A6 protein results in increased import of 6-carboxyfluorescein] (PMID 28629854)
- Probenecid inhibits the reaction [SLC22A6 protein results in increased import of 6-carboxyfluorescein] (PMID 28629854)
- Probenecid inhibits the reaction [SLC22A6 protein results in increased uptake of 6-carboxyfluorescein] (PMID 39481674)
- SLC22A6 protein results in increased import of 6-carboxyfluorescein (PMID 28629854)
- SLC22A6 protein results in increased uptake of 6-carboxyfluorescein (PMID 20237588, 39481674)
- Unithiol analog inhibits the reaction [SLC22A6 protein results in increased uptake of 6-carboxyfluorescein] (PMID 20237588)
- 2-amino-1-methyl-6-phenylimidazo(4,5-b)pyridine inhibits the reaction [SLC22A8 protein results in increased import of 6-carboxyfluorescein] (PMID 28629854)
- 2-amino-1-methyl-6-phenylimidazo(4,5-b)pyridine promotes the reaction [2-amino-9H-pyrido(2,3-b)indole inhibits the reaction [SLC22A8 protein results in increased import of 6-carboxyfluorescein]] (PMID 28629854)
- 2-amino-9H-pyrido(2,3-b)indole inhibits the reaction [SLC22A8 protein results in increased import of 6-carboxyfluorescein] (PMID 28629854)
- 2-amino-9H-pyrido(2,3-b)indole promotes the reaction [2-amino-1-methyl-6-phenylimidazo(4,5-b)pyridine inhibits the reaction [SLC22A8 protein results in increased import of 6-carboxyfluorescein]] (PMID 28629854)
- 3-amino-1-methyl-5H-pyrido(4,3-b)indole inhibits the reaction [SLC22A8 protein results in increased import of 6-carboxyfluorescein] (PMID 28629854)
- 7-hydroxycoumarin glucuronide inhibits the reaction [SLC22A8 protein results in increased uptake of 6-carboxyfluorescein] (PMID 39481674)
- 7-hydroxycoumarin inhibits the reaction [SLC22A8 protein results in increased uptake of 6-carboxyfluorescein] (PMID 39481674)
- 7-hydroxycoumarin metabolite inhibits the reaction [SLC22A8 protein results in increased uptake of 6-carboxyfluorescein] (PMID 39481674)
- Cadmium Chloride promotes the reaction [SLC22A8 protein results in increased import of 6-carboxyfluorescein] (PMID 28629854)
- glutaric acid promotes the reaction [SLC22A8 protein results in increased import of 6-carboxyfluorescein] (PMID 28629854)
- lead chloride promotes the reaction [SLC22A8 protein results in increased import of 6-carboxyfluorescein] (PMID 28629854)
- Probenecid inhibits the reaction [SLC22A8 protein results in increased import of 6-carboxyfluorescein] (PMID 28629854)
- Probenecid inhibits the reaction [SLC22A8 protein results in increased uptake of 6-carboxyfluorescein] (PMID 39481674)
- SLC22A8 protein results in increased import of 6-carboxyfluorescein (PMID 28629854)
- SLC22A8 protein results in increased uptake of 6-carboxyfluorescein (PMID 20237588, 39481674)
- sodium arsenate promotes the reaction [SLC22A8 protein results in increased import of 6-carboxyfluorescein] (PMID 28629854)
- Unithiol analog inhibits the reaction [SLC22A8 protein results in increased uptake of 6-carboxyfluorescein] (PMID 20237588)
